Organism: Picosynechococcus sp. (strain ATCC 27264 / PCC 7002 / PR-6) (Agmenellum quadruplicatum)

Member: Triosephosphate isomerase, gene tpiA (SYNPCC7002_A0595), UniProt B1XPX4, EC 5.3.1.1
  D-glyceraldehyde 3-phosphate = dihydroxyacetone phosphate [RHEA:18585]
  Location: Cytoplasm
  Function: Involved in the gluconeogenesis. Catalyzes stereospecifically the conversion of dihydroxyacetone phosphate (DHAP) to D-glyceraldehyde-3-phosphate (G3P).
  Evidence for the pathway: by sequence model

Pathway: gluconeogenesis (carbohydrate biosynthesis) in Picosynechococcus sp. (strain ATCC 27264 / PCC 7002 / PR-6) (Agmenellum quadruplicatum).
